Type: peptide

Targets:
nicotinic acetylcholine receptor α10 subunit [CHRNA10] (antagonist, selective; human; α9α10)
nicotinic acetylcholine receptor α1 subunit [CHRNA1] (antagonist, selective; human)
nicotinic acetylcholine receptor α7 subunit [CHRNA7] (antagonist, selective; human; (α7)5)
nicotinic acetylcholine receptor α9 subunit [CHRNA9] (antagonist, selective; human; (α9)5)
nicotinic acetylcholine receptor α9 subunit [CHRNA9] (antagonist, selective; human; α9α10)

Ligand: α-bungarotoxin